Organism: Pseudomonas aeruginosa PAO1
Location: Cytoplasmic Membrane
General function: oxidation-reduction process
Specific function: oxidoreductase activity

## Gene Ontology
Function: oxidoreductase activity
Process: oxidation-reduction process

Protein: hypothetical protein (PA0545)